# 3-Hydroxy-6,7,8-trimethoxy-2-naphthoate
KEGG compound C21322

## Properties
- Formula: C14H14O6
- Exact mass: 278.0790
- Mol weight: 278.26

## Reactions
- 3,6,7,8-Tetrahydroxy-2-naphthoate <=> 3-Hydroxy-6,7,8-trimethoxy-2-naphthoate (R11388, EC 2.1.1.-)
- 3-Hydroxy-6,7,8-trimethoxy-2-naphthoate <=> 3-Hydroxy-7,8-dimethoxy-6-isopropoxy-2-naphthoate (R11389)

## Pathways
- Biosynthesis of enediyne antibiotics (map01059)
- Metabolic pathways (map01100)
- Biosynthesis of secondary metabolites (map01110)

## Modules
- Kedarcidin 2-hydroxynaphthoate moiety biosynthesis, malonyl-CoA => 3,6,8-trihydroxy-2-naphthoate => 3-hydroxy-7,8-dimethoxy-6-isopropoxy-2-naphthoyl-CoA (M00831)

## Classification
- Lipids > PK  Polyketides > PK13 Aromatic polyketides > PK1302 Naphthalenes and naphthoquinones

## Cross-references
- PubChem: 319902569
